Subunit: PF4V1
Organism: Homo sapiens

Complexes listed under this subunit:
- PF4V1 x4 [PDB; PDB:4hsv]